MNXR157923: N-acetyl-L-fucosamine (L-FucNAc) transferase

Reaction: Cytoplasmic O antigen group O:48 partial repeat unit (2) on undecaprenyl diphosphate carrier (MNXM1094393) + UDP (MNXM1102128) = UDP-2,6-dideoxy-2-acetamidino-beta-L-galactose (MNXM1094414) + Undecaprenyl diphospho N-acetyl-glucosamine (MNXM1363753)
Not balanced or not checked.
Compounds:
- Cytoplasmic O antigen group O:48 partial repeat unit (2) on undecaprenyl diphosphate carrier (MNXM1094393; biggM:udcpdpgalnac_a1_3_fucnam)
- UDP (MNXM1102128; chebi:58223), C9H11N2O12P2, charge -3, SMILES O=C1C=CN([C@@H]2O[C@H](COP(=O)([O-])OP(=O)([O-])[O-])[C@@H](O)[C@H]2O)C(=O)N1
- UDP-2,6-dideoxy-2-acetamidino-beta-L-galactose (MNXM1094414; biggM:udpfucnam)
- Undecaprenyl diphospho N-acetyl-glucosamine (MNXM1363753; biggM:unaga), C63H103NO12P2, charge -2, SMILES CC(=O)NC1C(OP(=O)([O-])OP(=O)([O-])OCC=C(C)CCC=C(C)CCC=C(C)CCC=C(C)CCC=C(C)CCC=C(C)CCC=C(C)CCC=C(C)CCC=C(C)CCC=C(C)CCC=C(C)C)OC(CO)C(O)C1O

The same reaction in each source database:
- BiGG GTGLCNAC13FUCNAM (N-acetyl-L-fucosamine (L-FucNAc) transferase): UDP C9H11N2O12P2 + Cytoplasmic O antigen group O:48 partial repeat unit (2) on undecaprenyl diphosphate carrier = Undecaprenyl diphospho N-acetyl-glucosamine + UDP-2,6-dideoxy-2-acetamidino-beta-L-galactose
